Putrescine degradation in Escherichia coli O1:K1 / APEC

Class: Amine and polyamine degradation

Sub-pathway: 4-aminobutanal from putrescine (transaminase route)
Step 1 of 1: Putrescine aminotransferase, gene patA (Ecok1_30890), UniProt A1AFZ3, EC 2.6.1.82, 2.6.1.29
  an alkane-alpha,omega-diamine + 2-oxoglutarate => an omega-aminoaldehyde + L-glutamate [RHEA:18217]
  putrescine + 2-oxoglutarate => 1-pyrroline + L-glutamate + H2O [RHEA:12268]
  cadaverine + 2-oxoglutarate => 5-aminopentanal + L-glutamate [RHEA:61624]
  Cofactors: pyridoxal 5'-phosphate
  Evidence for the pathway: by sequence model

Sub-pathway: 4-aminobutanoate from 4-aminobutanal
Step 1 of 1: Gamma-aminobutyraldehyde dehydrogenase, gene patD (Ecok1_13920), UniProt A1AB46, EC 1.2.1.19, 1.2.1.-
  4-aminobutanal + NAD(+) + H2O => 4-aminobutanoate + NADH + 2 H(+) [RHEA:19105]
  5-aminopentanal + NAD(+) + H2O => 5-aminopentanoate + NADH + 2 H(+) [RHEA:61632]
  Function: Catalyzes the oxidation 4-aminobutanal (gamma-aminobutyraldehyde) to 4-aminobutanoate (gamma-aminobutyrate or GABA). This is the second step in one of two pathways for putrescine degradation, where putrescine is converted into 4-aminobutanoate via 4-aminobutanal. Also functions as a 5-aminopentanal dehydrogenase in a a L-lysine degradation pathway to succinate that proceeds via cadaverine, glutarate and L-2-hydroxyglutarate.
  Evidence for the pathway: by sequence model
